MNXR173249: Acetyl-CoA:N-acetylneuraminate 4-O-acetyltransferase

Reaction: acetyl-CoA (MNXM1104266) + N-acetyl-beta-neuraminate (MNXM1106047) = N-acetyl-4-O-acetylneuraminate (MNXM1368899) + CoA (MNXM727276)
Mass and charge balanced.
Compounds:
- acetyl-CoA (MNXM1104266; chebi:57288), C23H34N7O17P3S, charge -4, SMILES CC(=O)SCCNC(=O)CCNC(=O)[C@H](O)C(C)(C)COP(=O)([O-])OP(=O)([O-])OC[C@H]1O[C@@H](N2C=NC3=C2N=CN=C3N)[C@H](O)[C@@H]1OP(=O)([O-])[O-]
- N-acetyl-beta-neuraminate (MNXM1106047; chebi:58705), C11H18NO9, charge -1, SMILES CC(=O)N[C@H]1[C@H]([C@H](O)[C@H](O)CO)O[C@](O)(C(=O)[O-])C[C@@H]1O
- N-acetyl-4-O-acetylneuraminate (MNXM1368899; chebi:29006), C13H20NO10, charge -1, SMILES CC(=O)N[C@H]1[C@H]([C@H](O)[C@H](O)CO)OC(O)(C(=O)[O-])C[C@@H]1OC(C)=O
- CoA (MNXM727276; chebi:57287), C21H32N7O16P3S, charge -4, SMILES CC(C)(COP(=O)([O-])OP(=O)([O-])OC[C@H]1O[C@@H](N2C=NC3=C2N=CN=C3N)[C@H](O)[C@@H]1OP(=O)([O-])[O-])[C@@H](O)C(=O)NCCC(=O)NCCS
EC numbers: 2.3.1.44 (N-acetylneuraminate 4-O-acetyltransferase)

The same reaction in each source database:
- ModelSEED rxn15259 (Acetyl-CoA:N-acetylneuraminate 4-O-acetyltransferase; R01806): Acetyl-CoA + N-Acetyl-beta-neuraminate = CoA + N-Acetyl-4-O-acetylneuraminate
